Organism: Chlorobiales
Source: RegPrecise 3
Regulator type: RNA regulatory element
Genomes: Chlorobium limicola DSM 245 (1 genes); Chlorobium phaeobacteroides DSM 266 (1 genes); Prosthecochloris vibrioformis DSM 265 (1 genes); Prosthecochloris aestuarii DSM 271 (5 genes); Pelodictyon luteolum DSM 273 (1 genes); Pelodictyon phaeoclathratiforme BU-1 (1 genes); Chlorobium phaeobacteroides BS1 (1 genes); Chlorobaculum parvum NCIB 8327 (1 genes); Chloroherpeton thalassium ATCC 35110 (4 genes)

Regulated gene orthologs, most conserved first:
- thiC (Thiamin biosynthesis protein ThiC): 9 of 9 genomes (Clim_1669, Cpha266_1851, Cvib_1273, Paes_1561, Plut_1463, Ppha_1778, Cphamn1_0909, Cpar_1540, Ctha_2401)
- thi4 (Thiazole synthase Thi4): 1 of 9 genomes (Paes_1007)
- thiE2 (Thiamin-phosphate pyrophosphorylase (EC 2.5.1.3)): 1 of 9 genomes (Paes_1006)
- thiE1 (Thiamin-phosphate pyrophosphorylase (EC 2.5.1.3)): 1 of 9 genomes (Paes_1005)
- thiD (Phosphomethylpyrimidine kinase (EC 2.7.4.7)): 1 of 9 genomes (Paes_1004)
- thiO (Glycine oxidase ThiO (EC 1.4.3.19)): 1 of 9 genomes (Ctha_2048)
- thiS (Sulfur carrier protein ThiS): 1 of 9 genomes (Ctha_2047)
- thiG (Thiazole synthase): 1 of 9 genomes (Ctha_2046)

Regulog: TPP - Chlorobiales
Biological process: Thiamine biosynthesis
Effector: Thiamine pyrophosphate
Regulator family: RF00059
